# SCC3
Organism: Homo sapiens
Source: UniProt family, family

Members (7):
- STAG1, STAG2, STAG3, STAG3L1, STAG3L2, STAG3L3, STAG3L4